Ligand: orantinib
Type: synthetic organic

Targets:
- epidermal growth factor receptor [EGFR] (inhibitor, inhibition; pIC50 4.0; human; PMID 19110422)
- fibroblast growth factor receptor 1 [FGFR1] (inhibitor, inhibition; pIC50 5.7; human; PMID 19110422)
- kinase insert domain receptor [KDR] (inhibitor, inhibition; pIC50 6.2; human; PMID 19110422)
- platelet derived growth factor receptor beta [PDGFRB] (inhibitor, inhibition; pIC50 7.3; human; PMID 19110422)